Relations of Homo sapiens DHCR7 in HumanCyc, through Pathway Commons
The pairs below are inferred automatically from reactions and complexes. Any citations are for those, not for the pair itself.

DHCR7 catalyses a step that precedes the step catalysed by CH25H [PMID 9465114, 9634533, 9653161, 9683613, 9852097, 15670717]; CYP7A1 [PMID 1175606, 2384150, 7925343, 9465114, 9634533, 9653161 and 11 more]; POR [PMID 9465114, 9634533, 9653161, 9683613, 21147774]; SOAT1 [PMID 8049197, 8407899, 9020103, 9465114, 9634533, 9653161 and 11 more]; SOAT2 [PMID 8049197, 8407899, 9465114, 9634533, 9653161, 9683613 and 7 more]; SULT2B1 [PMID 9465114, 9634533, 9653161, 9683613, 12145317].